Organism: Shigella dysenteriae serotype 1 (strain Sd197)

Sub-pathway: CoA from (R)-pantothenate
Step 1 of 5: Pantothenate kinase, gene coaA (SDY_3754), UniProt Q32AF0, EC 2.7.1.33
  (R)-pantothenate + ATP = (R)-4'-phosphopantothenate + ADP + H(+) [RHEA:16373]
  Location: Cytoplasm
  Evidence for the pathway: by sequence model
Step 4 of 5: Phosphopantetheine adenylyltransferase, gene coaD (SDY_4064), UniProt Q329M3, EC 2.7.7.3
  (R)-4'-phosphopantetheine + ATP + H(+) = 3'-dephospho-CoA + diphosphate [RHEA:19801]
  Cofactors: Mg(2+)
  Location: Cytoplasm
  Evidence for the pathway: by sequence model
Step 5 of 5: Dephospho-CoA kinase, gene coaE (SDY_0133), UniProt Q32JY9, EC 2.7.1.24
  3'-dephospho-CoA + ATP = ADP + CoA + H(+) [RHEA:18245]
  Location: Cytoplasm
  Evidence for the pathway: by sequence model

Pathway: coenzyme A biosynthesis (cofactor biosynthesis) in Shigella dysenteriae serotype 1 (strain Sd197).
